Curated chemical-gene interactions, Comparative Toxicogenomics Database
Organism: Caenorhabditis elegans

Effects on cell and tissue processes:
- the compound affects meiotic chromosome separation (PMID 30763314)

Compound: difenoconazole (MeSH C115058)
